IMP biosynthesis via de novo pathway in Mycobacterium bovis (strain BCG / Pasteur 1173P2)

Class: Purine metabolism

Sub-pathway: 5-amino-1-(5-phospho-D-ribosyl)imidazole from N(2)-formyl-N(1)-(5-phospho-D-ribosyl)glycinamide
Step 1 of 2: Phosphoribosylformylglycinamidine synthase subunit PurL, gene purL (BCG_0855), UniProt A1KGT6, EC 6.3.5.3
  N(2)-formyl-N(1)-(5-phospho-beta-D-ribosyl)glycinamide + L-glutamine + ATP + H2O = 2-formamido-N(1)-(5-O-phospho-beta-D-ribosyl)acetamidine + L-glutamate + ADP + phosphate + H(+) [RHEA:17129]
  Location: Cytoplasm
  Function: Part of the phosphoribosylformylglycinamidine synthase complex involved in the purines biosynthetic pathway. Catalyzes the ATP-dependent conversion of formylglycinamide ribonucleotide (FGAR) and glutamine to yield formylglycinamidine ribonucleotide (FGAM) and glutamate. The FGAM synthase complex is composed of three subunits. PurQ produces an ammonia molecule by converting glutamine to glutamate. PurL transfers the ammonia molecule to FGAR to form FGAM in an ATP-dependent manner. PurS interacts with PurQ and PurL and is thought to assist in the transfer of the ammonia molecule from PurQ to PurL.
  Evidence for the pathway: by sequence model

Sub-pathway: 5-amino-1-(5-phospho-D-ribosyl)imidazole-4-carboxamide from 5-amino-1-(5-phospho-D-ribosyl)imidazole-4-carboxylate
Step 1 of 2: Phosphoribosylaminoimidazole-succinocarboxamide synthase, gene purC (BCG_0832), UniProt A1KGR3, EC 6.3.2.6
  5-amino-1-(5-phospho-D-ribosyl)imidazole-4-carboxylate + L-aspartate + ATP = (2S)-2-[5-amino-1-(5-phospho-beta-D-ribosyl)imidazole-4-carboxamido]succinate + ADP + phosphate + 2 H(+) [RHEA:22628]
  Evidence for the pathway: by sequence model

Sub-pathway: 5-formamido-1-(5-phospho-D-ribosyl)imidazole-4-carboxamide from 5-amino-1-(5-phospho-D-ribosyl)imidazole-4-carboxamide (10-formyl THF route)
Step 1 of 1: Bifunctional purine biosynthesis protein PurH, gene purH (BCG_1011), UniProt A1KH91, EC 2.1.2.3, 3.5.4.10
  (6R)-10-formyltetrahydrofolate + 5-amino-1-(5-phospho-beta-D-ribosyl)imidazole-4-carboxamide = 5-formamido-1-(5-phospho-D-ribosyl)imidazole-4-carboxamide + (6S)-5,6,7,8-tetrahydrofolate [RHEA:22192]
  IMP + H2O = 5-formamido-1-(5-phospho-D-ribosyl)imidazole-4-carboxamide [RHEA:18445]
  Evidence for the pathway: by sequence model

Sub-pathway: IMP from 5-formamido-1-(5-phospho-D-ribosyl)imidazole-4-carboxamide
Step 1 of 1: Bifunctional purine biosynthesis protein PurH, gene purH (BCG_1011), UniProt A1KH91, EC 2.1.2.3, 3.5.4.10
  (6R)-10-formyltetrahydrofolate + 5-amino-1-(5-phospho-beta-D-ribosyl)imidazole-4-carboxamide = 5-formamido-1-(5-phospho-D-ribosyl)imidazole-4-carboxamide + (6S)-5,6,7,8-tetrahydrofolate [RHEA:22192]
  IMP + H2O = 5-formamido-1-(5-phospho-D-ribosyl)imidazole-4-carboxamide [RHEA:18445]
  Evidence for the pathway: by sequence model
